MNXR113463: L-glutamate:ferredoxin oxidoreductase (deaminating)

Reaction: 2-oxoglutarate + 2 a reduced ferredoxin [iron-sulfur] cluster + 2 H(+) + NH4(+) = 2 an oxidized ferredoxin [iron-sulfur] cluster + L-glutamate + H2O
Mass and charge balanced.
Compounds:
- 2-oxoglutarate (MNXM1368744; chebi:16810), C5H4O5, charge -2, SMILES O=C([O-])CCC(=O)C(=O)[O-]
- a reduced ferredoxin [iron-sulfur] cluster (MNXM169; metacycM:Reduced-ferredoxins), Fe2S2*8, charge 1, SMILES [*][*][Fe+2]1([*][*])[S-2][Fe+3]([*][*])([*][*])[S-2]1
- H(+) (MNXM1; mnx:PROTON), H, charge 1, SMILES [H+]
- NH4(+) (MNXM729302; chebi:28938), H4N, charge 1, SMILES [H][N+]([H])([H])[H]
- an oxidized ferredoxin [iron-sulfur] cluster (MNXM178; metacycM:Oxidized-ferredoxins), Fe2S2*8, charge 2, SMILES [*][*][Fe+3]1([*][*])[S-2][Fe+3]([*][*])([*][*])[S-2]1
- L-glutamate (MNXM741173; chebi:29985), C5H8NO4, charge -1, SMILES [NH3+][C@@H](CCC(=O)[O-])C(=O)[O-]
- H2O (WATER; mnx:WATER), H2O, charge 0, SMILES [H]O[H]
EC numbers: 1.4.7.1 (glutamate synthase (ferredoxin))

The same reaction in each source database:
- KEGG R10086 (L-glutamate:ferredoxin oxidoreductase (deaminating)): L-Glutamate + 2 Oxidized ferredoxin + H2O <=> Ammonia + 2-Oxoglutarate + 2 Reduced ferredoxin + 2 H+
- MetaCyc RXN-12878: L-glutamate + 2 an oxidized ferredoxin [iron-sulfur] cluster + H2O <= ammonia + 2-oxoglutarate + 2 a reduced ferredoxin [iron-sulfur] cluster + 3 H+
- ModelSEED rxn39998 (L-glutamate:ferredoxin oxidoreductase (deaminating)): H2O + L-Glutamate + 2 Oxidizedferredoxin = NH3 + 2-Oxoglutarate + 2 H+ + 2 Reducedferredoxin
